VPS34, phosphatidylinositol 3-kinase VPS34 (Saccharomyces cerevisiae S288c)

Lipid-related gene in the LIPID MAPS Proteome Database (LMP007122). Gene ID 850941. UniProt P22543.

Synonyms: END12; PEP15; STT8; VPL7; VPS7; VPT29
EC Number: 2.7.1.137
Catalytic Activity: ATP + 1-phosphatidyl-1D-myo-inositol = ADP + 1-phosphatidyl-1D-myo-inositol 3-phosphate.
Enzyme Regulation: Phosphatidylinositol 3-kinase activity is directly dependent on VPS15 protein kinase activity.
Function: Phosphatidylinositol 3-kinase required for cytoplasm to vacuole transport (Cvt) and autophagy as a part of the autophagy- specific VPS34 PI3-kinase complex I. This complex is essential to recruit the ATG8-phosphatidylinositol conjugate and the ATG12-ATG5 conjugate to the pre-autophagosomal structure. Also involved in endosome-to-Golgi retrograde transport as part of the VPS34 PI3- kinase complex II. This second complex is required for the endosome-to-Golgi retrieval of PEP1 and KEX2, and the recruitment of VPS5 and VPS7, two components of the retromer complex, to endosomal membranes (probably through the synthesis of a specific pool of phosphatidylinositol 3-phosphate recruiting the retromer to the endosomes). Its activation by VPS15 may lead to the phosphorylation of phosphatidylinositol in the sorting compartment membrane. Finally, it might also be involved in ethanol tolerance and cell wall integrity. {ECO:0000269 PubMed:11157979, ECO:0000269 PubMed:11523784, ECO:0000269 PubMed:12244127, ECO:0000269 PubMed:2247081, ECO:0000269 PubMed:2555343, ECO:0000269 PubMed:3062374, ECO:0000269 PubMed:7929582, ECO:0000269 PubMed:7989323, ECO:0000269 PubMed:8385367, ECO:0000269 PubMed:8387919}.
Ptm: Autophosphorylated. Might also be phosphorylated by VPS15.
Similarity: Belongs to the PI3/PI4-kinase family
Similarity: Belongs to the PI3/PI4-kinase family. {ECO:0000255 PROSITE-ProRule:PRU00880}.
Similarity: Contains 1 C2 PI3K-type domain. {ECO:0000255 PROSITE- ProRule:PRU00880}.
Similarity: Contains 1 PI3K/PI4K domain. {ECO:0000255 PROSITE- ProRule:PRU00269}.
Similarity: Contains 1 PIK helical domain. {ECO:0000255 PROSITE- ProRule:PRU00878}.
Subcellular Location: Golgi apparatus, trans-Golgi network membrane; Peripheral membrane protein. Endosome membrane; Peripheral membrane protein.
Subunit: Component of the autophagy-specific VPS34 PI3-kinase complex I composed of VPS15, VPS30, VPS34, ATG14, AND ATG38; and of the VPS34 PI3-kinase complex II composed of VPS15, VPS30, VPS34 and VPS38. Interacts directly with ATG38. {ECO:0000269 PubMed:11157979, ECO:0000269 PubMed:24165940, ECO:0000269 PubMed:8387919}.
KEGG pathways: Inositol phosphate metabolism; Metabolic pathways; Phagosome; Phosphatidylinositol signaling system; Regulation of autophagy
BioCyc pathways: phosphatidylinositol phosphate biosynthesis
Reactome pathways: Metabolism; Metabolism of lipids and lipoproteins; PI Metabolism; Phospholipid metabolism; Synthesis of PIPs at the Golgi membrane; Synthesis of PIPs at the early endosome membrane; Synthesis of PIPs at the late endosome membrane
GO function: 1-phosphatidylinositol-3-kinase activity (IDA); ATP binding (IEA); protein kinase activity (IDA)
GO process: peroxisome degradation (IMP); phosphatidylinositol phosphorylation (IDA); phosphatidylinositol-3-phosphate biosynthetic process (IDA); phosphatidylinositol-mediated signaling (IEA); positive regulation of transcription elongation from RNA polymerase II promoter (IMP); protein phosphorylation (IDA); protein transport (IEA)
GO component: Golgi apparatus (IEA); endosome (IDA); fungal-type vacuole membrane (IDA); nucleus-vacuole junction (IDA); peroxisome (IDA); phosphatidylinositol 3-kinase complex, class III, type I (IDA); phosphatidylinositol 3-kinase complex, class III, type II (IDA); pre-autophagosomal structure (IDA)
Domains: Armadillo-type fold; C2 domain; Phosphatidylinositol 3-/4-kinase, catalytic domain; Phosphatidylinositol 3-kinase, C2 domain; Phosphatidylinositol 3-kinase, Vps34 type; Phosphatidylinositol 3/4-kinase, conserved site; Phosphatidylinositol Kinase; Phosphoinositide 3-kinase, accessory (PIK) domain; Protein kinase-like domain